Ligand: selfotel
Type: synthetic organic

Targets:
1. GluN2A [GRIN2A] (antagonist, selective; human)
2. GluN2B [GRIN2B] (antagonist, selective; human)
3. GluN2C [GRIN2C] (antagonist, selective; human)
4. GluN2D [GRIN2D] (antagonist, selective; human)